Causal activity model. Organism: Mus musculus.

1. activity of Atp1a3 [mutant phenotype: PMID 22025725]
   occurs in: neuron [PMID 22025725]
   is causally upstream of or within calcium-mediated signaling [mutant phenotype: PMID 22025725]
2. activity of Atp1a3 [mutant phenotype: PMID 22025725]
   occurs in: hippocampus [PMID 22025725]
   is causally upstream of or within ERK1 and ERK2 cascade [mutant phenotype: PMID 22025725]
3. activity of Atp1a3 [mutant phenotype: PMID 22025725]
   occurs in: hippocampus [PMID 22025725]
   is causally upstream of or within phosphatidylinositol 3-kinase/protein kinase B signal transduction [mutant phenotype: PMID 22025725]
4. activity of Atp1a3 [mutant phenotype: PMID 22025725]
   is causally upstream of or within behavior [mutant phenotype: PMID 22025725]
5. activity of Atp1a3 [mutant phenotype: PMID 22025725]
   is causally upstream of or within response to lithium ion [mutant phenotype: PMID 22025725]
6. activity of Atp1a3 [mutant phenotype: PMID 22025725]
   is causally upstream of or within response to acid chemical [mutant phenotype: PMID 22025725]

Gene products: Atp1a3

Model: Atp1a3 mouse PMID:22025725